# oligoxyloglucan beta-glycosidase
EC 3.2.1.120
Class: Hydrolases > Glycosylases > Glycosidases, i.e. enzymes that hydrolyse O- and S-glycosyl compounds
Systematic name: oligoxyloglucan xyloglucohydrolase
Also called: isoprimeverose-producing oligoxyloglucan hydrolase; oligoxyloglucan hydrolase

Reaction
* Hydrolysis of (1->4)-beta-D-glucosidic links in oligoxyloglucans so as to remove successive isoprimeverose [i.e. alpha-xylo-(1->6)-beta-D-glucosyl-] residues from the non-reducing chain ends

History
* EC 3.2.1.120 created 1989

References
* Kato Y et al. A novel enzyme producing isoprimeverose from oligoxyloglucans of Aspergillus oryzae. J Biochem (Tokyo) 97:801-10 (1985) PMID:4019436
